Model summarizing the inhibition of the cGAS-STING pathway by MDV VP23
Inhibition of DNA-Sensing Pathway by Marek's Disease Virus VP23 Protein through Suppression of Interferon Regulatory Factor 7 Activation. Li Gao, et al. J Virol. 2019 Feb 15;93(4):e01934-18. PMC6363996, F7

Model summarizing the inhibition of the cGAS-STING pathway by MDV VP23. MDV DNA activates the cGAS-STING DNA-sensing pathway during infection, leading to the production of IFN-β. However, the VP23 protein encoded by MDV interacts with chicken IRF7, which disrupts the association between TBK1 and IRF7. This results in the suppression of IRF7 activation and IFN-β production, facilitating viral replication in the host cells.

Possible Homo sapiens genes, matched automatically to the figure's text: CGAS, TBK1, IRF7
